# (Gal)1 (GalNAc)1
KEGG glycan G10607

## Properties
Mass: 383.4
Composition: (Gal)1 (GalNAc)1

## Comment
Same as: C07278

## Cross-references
CCSD
58 64 65 66 67 68 69 70 71 72 73 74 75 76 77 102 2226 2227 2228 2229 2230 2231 2232 2234 2235 2245 2247 2248 2249 2325 2326 2332 2333 3029 3030 3152 3193 3235 3236 3239 3240 3245 3255 3266 3945 3946 3975 3976 3977 4753 5434 5474 7222 7483 13768 13781 13992 15263 16600 20223 23311 23574 24029 24911 25212 25451 29012 29070 29078 29117 29233 29613 29659 29709 30501 30733 30737 32203 32374 33148 33170 33333 33469 33532 33576 33707 33832 33848 33934 34165 34693 34723 34766 34800 34830 34969 34999 35016 35028 35069 35236 35247 35269 35425 36264 36592 36818 37364 37467 37489 37819 37923 37950 38102 38124 38263 38687 39581 40295 40599 40630 40825 41263 41672 41694 41780 41808 41866 42370 42576 42740 42875 42979 43172 43284 43437 43804 43951 43973 44358 44364 44376 44505 44768 44776 45737 45872 45879 46002 46056 46343 46547 46562 46790 47015 47099 47100 47327 47770 48143 48144 48244 48247 48393 49114 49121 49402 49507 49520 49602 50283 50452 50743 50865
GlyTouCan: G78436BB
JCGGDB: JCGG-STR007942

## References
Sueyoshi S et al. Carbohydrate structures of recombinant soluble lamp-1 and leukosialin containing sialyl Le(x) terminus. Bioorg Med Chem 2:1331-8 (1994) PMID:7757427
Capon C et al. Sulfated lewis X determinants as a major structural motif in glycans from LS174T-HM7 human colon carcinoma mucin. J Biol Chem 272:31957-68 (1997) PMID:9405387
Garner B et al. Structural elucidation of the N- and O-glycans of human apolipoprotein(a): role of o-glycans in conferring protease resistance. J Biol Chem 276:22200-8 (2001) PMID:11294842
Huang HH et al. Selective expression of different fucosylated epitopes on two distinct sets of Schistosoma mansoni cercarial O-glycans: identification of a novel core type and Lewis X structure. Glycobiology 11:395-406 (2001) PMID:11425800
Wuttke M et al. Structural characterization of human recombinant and bone-derived bone sialoprotein. Functional implications for cell attachment and hydroxyapatite binding. J Biol Chem 276:36839-48 (2001) PMID:11459848
Fiat AM et al. Structural variability of the neutral carbohydrate moiety of cow colostrum kappa-casein as a function of time after parturition. Identification of a tetrasaccharide with blood group I specificity. Eur J Biochem 173:253-9 (1988) PMID:3360006
